One subsystem of Curated model of A. baumannii AB0057 (BioModels MODEL2406250011), a genome-scale metabolic model of Acinetobacter baumannii AB0057: 2 reactions and 1 gene.

reaction | equation | compartment | EC | gene rule | PMID
Salicylate hydroxylase (EC 1.14.13.1) | 1-Hydroxy-2-naphthoate + 2 H+ + NADH + O2 <=> 1,2-Naphthalenediol + CO2 + H2O + NAD+ | cytoplasm | 1.14.13.1 | g.1744.peg.2723 | -
salicylate,NADH:oxygen oxidoreductase (1-hydroxylating, decarboxylating) | H+ + NADH + O2 + Salicylic acid, o-Hydroxybenzoic acid <=> Catechol + CO2 + H2O + NAD+ | cytoplasm | 1.14.13.1 | g.1744.peg.2723 | -

Subsystem: Polycyclic aromatic hydrocarbon degradation